Text mining of the figure suggests these Homo sapiens genes: SHH, TBR1, SMO, SUFU, PTEN, APC, SMAD4, CTNNB1, SMAD2, SMAD3, SOX2, NANOG

Paper: PMC6042636
Pathway figure: Sox2: regulation of expression and contribution to brain tumors
